Reaction: 1,2-Diacyl-sn-glycerol(20:5(5Z,8Z,11Z,14Z,17Z)/20:5(5Z,8Z,11Z,14Z,17Z)) (MNXM1091561) + Phosphatidylcholine(22:6(4Z,7Z,10Z,13Z,16Z,19Z)/18:2(9Z,12Z)) (MNXM1093814) = 1-22:6(4Z,7Z,10Z,13Z,16Z,19Z)-2-lysophosphatidylcholine (MNXM1091655) + Triacylglycerol (20:5(5Z,8Z,11Z,14Z,17Z)/20:5(5Z,8Z,11Z,14Z,17Z)/18:2(9Z,12Z)) (MNXM1094229)
Not balanced or not checked.
Compounds:
- 1,2-Diacyl-sn-glycerol(20:5(5Z,8Z,11Z,14Z,17Z)/20:5(5Z,8Z,11Z,14Z,17Z)) (MNXM1091561; biggM:12dgr205n3)
- Phosphatidylcholine(22:6(4Z,7Z,10Z,13Z,16Z,19Z)/18:2(9Z,12Z)) (MNXM1093814; biggM:pc226n3182n6)
- 1-22:6(4Z,7Z,10Z,13Z,16Z,19Z)-2-lysophosphatidylcholine (MNXM1091655; biggM:1agpc226)
- Triacylglycerol (20:5(5Z,8Z,11Z,14Z,17Z)/20:5(5Z,8Z,11Z,14Z,17Z)/18:2(9Z,12Z)) (MNXM1094229; biggM:tag205n3205n3182n6)

The same reaction in each source database:
- BiGG: 1-22:6(4Z,7Z,10Z,13Z,16Z,19Z)-2-lysophosphatidylcholine + Triacylglycerol (20:5(5Z,8Z,11Z,14Z,17Z)/20:5(5Z,8Z,11Z,14Z,17Z)/18:2(9Z,12Z)) = 1,2-Diacyl-sn-glycerol(20:5(5Z,8Z,11Z,14Z,17Z)/20:5(5Z,8Z,11Z,14Z,17Z)) + Phosphatidylcholine(22:6(4Z,7Z,10Z,13Z,16Z,19Z)/18:2(9Z,12Z))

Names: Phospholipid: diacylglycerol acyltransferase (20:5(5Z,8Z,11Z,14Z,17Z)/20:5(5Z,8Z,11Z,14Z,17Z)/18:2(9Z,12Z))

Source identifiers: BiGG PLDAGAT_EPA_EPA_LNA_PC_8_c
MetaNetX MNXR161155
